Organism: Escherichia coli (strain K12 / MC4100 / BW2952)

Sub-pathway: oxaloacetate from (S)-malate (quinone route)
Step 1 of 1: Probable malate:quinone oxidoreductase, gene mqo (BWG_1984), UniProt C4ZU53, EC 1.1.5.4
  (S)-malate + a quinone = a quinol + oxaloacetate [RHEA:46012]
  Cofactors: FAD
  Evidence for the pathway: by sequence model

Sub-pathway: succinate from succinyl-CoA (ligase route)
Step 1 of 1: Succinate--CoA ligase [ADP-forming] subunit beta, gene sucC (BWG_0586), UniProt C4ZWK2, EC 6.2.1.5
  succinyl-CoA + ADP + phosphate => succinate + ATP + CoA [RHEA:17661]
  succinyl-CoA + GDP + phosphate => GTP + succinate + CoA [RHEA:22120]
  Cofactors: Mg(2+)
  Evidence for the pathway: by sequence model

Pathway: tricarboxylic acid cycle (carbohydrate metabolism) in Escherichia coli (strain K12 / MC4100 / BW2952).
